MNXR129526: beta-lactamase

Reaction: sulbenicillin (MNXM730087) + H2O (WATER) = Substituted beta-amino acid (MNXM740674)
Not balanced or not checked.
EC numbers: 3.5.2.6 (beta-lactamase)

The same reaction in each source database:
- SABIO-RK 10217: H2O + Sulbenicillin = Substituted beta-amino acid
